Regulon: GlcR regulon
Organism: Bacillus halodurans C-125
Source: RegPrecise 3
Regulator type: Transcription factor
Size: 2 genes in 1 operons
Method: comparative genomics reconstruction; positions are relative to the first gene's start codon
Regulator family: DeoR
Regulator locus tag: BH0847
Regulog: GlcR - Bacillales

Regulated operons:
Operon glcR-ywpJ
  Site: ACTTATA-(3)-ACTTATA at -45 (score 8.6)
  glcR (BH0847): Transcriptional regulator, DeoR family
  ywpJ (BH0846): Hydrolase (HAD superfamily)
